Organism: Drosophila melanogaster

Receptors in cell-cell communication lists:
PGRP-LC (Peptidoglycan-recognition protein LC): listed by FlyPhoneDB2; IMD signaling pathway; high rank; annotation

Ligand: PGRP-SD
Protein name: Peptidoglycan-recognition protein SD